# B1ASC1
Organism: Mus musculus

Receptors in cell-cell communication lists:
A0A0N4SUL9: listed by OmniPath ligrecextra; stimulation; PMID 18400942, 16543246, 17804805, 17976036
Fzd8 (Frizzled-8): listed by OmniPath ligrecextra; PMID 32196115, 16543246, 17976036
Lgr4 (Leucine-rich repeat-containing G protein-coupled receptor 4): listed by OmniPath ligrecextra; stimulation; PMID 21693646, 24165923, 24225776, 29752411, 24050775, 25504990, 24349440, 23756652
Lgr5 (Leucine-rich repeat-containing G protein-coupled receptor 5): listed by OmniPath ligrecextra; stimulation; PMID 21693646, 23809763, 23756651, 24349440
Q8BQD1: listed by OmniPath ligrecextra; stimulation
Wnt1 (Proto-oncogene Wnt-1): listed by OmniPath ligrecextra; stimulation; PMID 17976036
Wnt10a (Protein Wnt-10a): listed by OmniPath ligrecextra; stimulation
Wnt10b (Protein Wnt-10b): listed by OmniPath ligrecextra; stimulation
Wnt16 (Protein Wnt-16): listed by OmniPath ligrecextra; stimulation
Wnt2 (Protein Wnt-2): listed by OmniPath ligrecextra; stimulation
Wnt2b (Protein Wnt-2b): listed by OmniPath ligrecextra; stimulation
Wnt3 (Proto-oncogene Wnt-3): listed by OmniPath ligrecextra; stimulation
Wnt3a (Protein Wnt-3a): listed by OmniPath ligrecextra; stimulation
Wnt4 (Protein Wnt-4): listed by OmniPath ligrecextra; stimulation
Wnt6 (Protein Wnt-6): listed by OmniPath ligrecextra; stimulation
Wnt7a (Protein Wnt-7a): listed by OmniPath ligrecextra; stimulation
Wnt7b (Protein Wnt-7b): listed by OmniPath ligrecextra; stimulation
Wnt8a (Protein Wnt-8a): listed by OmniPath ligrecextra; stimulation
Wnt9a (Protein Wnt-9a): listed by OmniPath ligrecextra; stimulation
Wnt9b (Protein Wnt-9b): listed by OmniPath ligrecextra; stimulation
Znrf3 (E3 ubiquitin-protein ligase ZNRF3): listed by OmniPath ligrecextra; inhibition; PMID 22575959, 24165923, 24349440, 23151663, 29405118, 29752411, 24050775, 25504990